# L-tyrosine,tetrahydrobiopterin:oxygen oxidoreductase (3-hydroxylating)
KEGG reaction R01815

Equation:
Tetrahydrobiopterin + L-Tyrosine + Oxygen <=> 3,4-Dihydroxy-L-phenylalanine + Dihydrobiopterin + H2O

Compounds:
H2O (C00001, H2O)
Oxygen (C00007, O2)
L-Tyrosine (C00082, C9H11NO3)
Dihydrobiopterin (C00268, C9H13N5O3)
Tetrahydrobiopterin (C00272, C9H15N5O3)
3,4-Dihydroxy-L-phenylalanine (C00355, C9H11NO4)

Substrate-product pairs:
Dihydrobiopterin / Tetrahydrobiopterin (RC00023)
L-Tyrosine / 3,4-Dihydroxy-L-phenylalanine (RC00046)

Pathways:
Tyrosine metabolism (map00350)
Metabolic pathways (map01100)

Modules:
Catecholamine biosynthesis, tyrosine => dopamine => noradrenaline => adrenaline (M00042)

Enzymes:
tyrosine 3-monooxygenase (EC 1.14.16.2)

Orthologs:
tyrosine 3-monooxygenase (TH, K00501): human TH

Comment:
two-step reaction (see R07212+R04734)
